4-(5,6,7,8-tetrahydro-5,5,8,8-tetramethyl-2-anthracenyl)benzoic acid
Homo sapiens, Comparative Toxicogenomics Database, MeSH C064545

4-(5,6,7,8-tetrahydro-5,5,8,8-tetramethyl-2-anthracenyl)benzoic acid results in increased expression of mRNA:
- CYP26A1, MUC2, MUC5AC, RARB (PMID 10953040)

4-(5,6,7,8-tetrahydro-5,5,8,8-tetramethyl-2-anthracenyl)benzoic acid binds to protein:
- RARA, RARB, RARG (PMID 15589975)

4-(5,6,7,8-tetrahydro-5,5,8,8-tetramethyl-2-anthracenyl)benzoic acid results in decreased expression of mRNA:
- TGM1 (PMID 10953040)

Interactions in context:
- Ro 41-5253 inhibits the reaction [4-(5,6,7,8-tetrahydro-5,5,8,8-tetramethyl-2-anthracenyl)benzoic acid results in increased expression of CYP26A1 mRNA] (PMID 10953040)
- Chlordan inhibits the reaction [4-(5,6,7,8-tetrahydro-5,5,8,8-tetramethyl-2-anthracenyl)benzoic acid binds to RARB protein] (PMID 15589975)
- Chlordan inhibits the reaction [4-(5,6,7,8-tetrahydro-5,5,8,8-tetramethyl-2-anthracenyl)benzoic acid binds to RARG protein] (PMID 15589975)
- [4-(5,6,7,8-tetrahydro-5,5,8,8-tetramethyl-2-anthracenyl)benzoic acid co-treated with CD 2425] results in increased expression of TGM2 mRNA (PMID 9516142)
- [4-(5,6,7,8-tetrahydro-5,5,8,8-tetramethyl-2-anthracenyl)benzoic acid co-treated with CD 2425] results in increased expression of TGM2 protein (PMID 9516142)
- 4-(5,6,7,8-tetrahydro-5,5,8,8-tetramethyl-2-anthracenyl)benzoic acid inhibits the reaction [Tretinoin results in increased expression of TGM2 mRNA] (PMID 9516142)

Effects on cell and tissue processes:
- 4-(5,6,7,8-tetrahydro-5,5,8,8-tetramethyl-2-anthracenyl)benzoic acid results in increased xenobiotic metabolic process, in Lung, Cell Line, Tumor (PMID 10953040)
- [4-(5,6,7,8-tetrahydro-5,5,8,8-tetramethyl-2-anthracenyl)benzoic acid results in increased xenobiotic metabolic process] which results in increased chemical synthesis of 4-hydroxyretinoic acid, in Lung, Cell Line, Tumor (PMID 10953040)
- [4-(5,6,7,8-tetrahydro-5,5,8,8-tetramethyl-2-anthracenyl)benzoic acid results in increased xenobiotic metabolic process] which results in increased chemical synthesis of 4-oxoretinoic acid, in Lung, Cell Line, Tumor (PMID 10953040)
- [4-(5,6,7,8-tetrahydro-5,5,8,8-tetramethyl-2-anthracenyl)benzoic acid results in increased xenobiotic metabolic process] which results in increased metabolism of Tretinoin, in Lung, Cell Line, Tumor (PMID 10953040)
